MNXR162810: Triacylglycerol acylhydrolase (22:6(4Z,7Z,10Z,13Z,16Z,19Z)/20:5(5Z,8Z,11Z,14Z,17Z)/20:4(5Z,8Z,11Z,14Z))

Reaction: 1,2-Diacyl-sn-glycerol(22:6(4Z,7Z,10Z,13Z,16Z,19Z)/20:5(5Z,8Z,11Z,14Z,17Z)) + (5Z,8Z,11Z,14Z)-eicosatetraenoate = Triacylglycerol (22:6(4Z,7Z,10Z,13Z,16Z,19Z)/20:5(5Z,8Z,11Z,14Z,17Z)/20:4(5Z,8Z,11Z,14Z)) + H2O
Not balanced or not checked.

The same reaction in each source database:
- BiGG TAGAH_DHA_EPA_ARA_c (Triacylglycerol acylhydrolase (22:6(4Z,7Z,10Z,13Z,16Z,19Z)/20:5(5Z,8Z,11Z,14Z,17Z)/20:4(5Z,8Z,11Z,14Z))): H+ + Arachidonic acid + 1,2-Diacyl-sn-glycerol(22:6(4Z,7Z,10Z,13Z,16Z,19Z)/20:5(5Z,8Z,11Z,14Z,17Z)) = H2O H2O + Triacylglycerol (22:6(4Z,7Z,10Z,13Z,16Z,19Z)/20:5(5Z,8Z,11Z,14Z,17Z)/20:4(5Z,8Z,11Z,14Z))
